Pathway figure: Order of signaling events in hormone-induced flavonol metabolism
Paper: Auxin and Ethylene Induce Flavonol Accumulation through Distinct Transcriptional Networks. Daniel R. Lewis, et al. Plant Physiol. 2011 May;156(1):144-164. PMC3091047, F9
Text mining of the figure suggests these Homo sapiens genes: LYST, RP9, ACACB, ERF, MECR, ACACA, CDKN2A

Caption: Order of signaling events in hormone-induced flavonol metabolism. A combination of auxin- and ethylene-specific and MYB-dependent transcriptional control may explain the observed data. TIR1- and ARF-dependent auxin signaling activates the auxin-responsive elements of the pathway genes shown, which include F3′H. In parallel, MYB12 is activated, leading to further up-regulation of the same pathway genes and PAP1 and TTG1 through their MYB-responsive elements. The line between MYB12 and PAP1 and TTG1 is dotted based on the complexity of interpreting these mutant data, as described in the text. EIN2- and ETR1-dependent ethylene signaling also increases the expression of a subset of pathway genes, excluding F3′H, through the activation of ethylene-responsive elements. This auxin-specific regulation of F3′H may explain the observed differences in the Q/K ratio after treatment with IAA and ACC. [See online article for color version of this figure.]
